Targeting PI3K Pathway in Pancreatic Ductal Adenocarcinoma: Rationale and Progress
Targeting PI3K Pathway in Pancreatic Ductal Adenocarcinoma: Rationale and Progress. Siddharth Mehra, et al. Cancers (Basel). 2021 Sep;13(17):4434. PMC8430624, F2

Schematic representation showing the effect of Uro A in a genetically engineered mouse model (GEMM) of PDAC. (A) Ptf1aCre/+; LSL-KrasG12D/+; Tgfbr2flox/flox (PKT) GEMM showing sustained pancreatic tumor growth, presence of immunosuppressive tumor-associated macrophages (TAMs), lack of CD3+T cells, and activated PI3K/AKT/mTOR signaling axis within the microenvironment of a highly aggressive Ptf1aCre/+; LSL-KrasG12D/+; Tgfbr2flox/flox (PKT) genetically engineered mouse model (GEMM) of PDAC. (B) Treatment with Urolithin A (Uro A) intercedes its anti-tumor effects by targeting PI3K/AKT/mTOR kinase pathways to overcome immunosuppressive tumor microenvironment, thereby reducing TAMs and increases CD3+T cells. PKT mice treated with Uro A displayed reduced tumor growth and marked improvement in overall survival compared to vehicle-treated mice. Figure adapted from Totiger et al. [] The image was created with BioRender.com (Agreement number ZS22VAMSID, accessed on 23 August 2021).
